Reaction: H2O + [2-(3-Indolyl)-1(S)-carbamoylethyl]-(R)-thiophosphoramidic acid 5'-adenosyl ester <-> L-Tryptophanamide + Adenosine-5'-thiophosphate (SABIO-RK)
MetaNetX Reaction: MNXR131389

Escherichia coli: Hydrolases (EC 3), hinT (P0ACE7). Source: Phosphoramidate pronucleotides: a comparison of the phosphoramidase substrate specificity of human and Escherichia coli histidine triad nucleotide binding proteins (PMID 17217311).
  [2-(3-Indolyl)-1(S)-carbamoylethyl]-(R)-thiophosphoramidic acid 5'-adenosyl ester + H2O => Adenosine-5'-thiophosphate + L-Tryptophanamide; rate law Michaelis-Menten; recombinant; pH 7.2, 25 °C; concentration([2-(3-Indolyl)-1(S)-carbamoylethyl]-(R)-thiophosphoramidic acid 5'-adenosyl ester) 4e-06 to 5e-05 M, kcat 0.07 ± 0.05 s^-1, Km([2-(3-Indolyl)-1(S)-carbamoylethyl]-(R)-thiophosphoramidic acid 5'-adenosyl ester) 0.000779 ± 5.6e-05 M, kcat/Km([2-(3-Indolyl)-1(S)-carbamoylethyl]-(R)-thiophosphoramidic acid 5'-adenosyl ester) 90 ± 70 M^-1 s^-1
Homo sapiens: Hydrolases (EC 3), HINT1 (P49773). Source: Phosphoramidate pronucleotides: a comparison of the phosphoramidase substrate specificity of human and Escherichia coli histidine triad nucleotide binding proteins (PMID 17217311).
  [2-(3-Indolyl)-1(S)-carbamoylethyl]-(R)-thiophosphoramidic acid 5'-adenosyl ester + H2O => Adenosine-5'-thiophosphate + L-Tryptophanamide; tissue CEM cell; rate law Michaelis-Menten; recombinant; pH 7.2, 25 °C; kcat 0.03 ± 0.008 s^-1, Km([2-(3-Indolyl)-1(S)-carbamoylethyl]-(R)-thiophosphoramidic acid 5'-adenosyl ester) 4.9e-05 ± 1.4e-05 M, concentration([2-(3-Indolyl)-1(S)-carbamoylethyl]-(R)-thiophosphoramidic acid 5'-adenosyl ester) 4e-06 to 5e-05 M, kcat/Km([2-(3-Indolyl)-1(S)-carbamoylethyl]-(R)-thiophosphoramidic acid 5'-adenosyl ester) 600 ± 300 M^-1 s^-1